Reaction: 3-methylcatechol (MNXM1064) + nitrite (MNXM107) + NAD(+) (MNXM8) = NADH (MNXM10) + 2-nitrotoluene (MNXM14303) + O2 (MNXM735438)
Mass and charge balanced.
Compounds:
- 3-methylcatechol (MNXM1064; chebi:18404), C7H8O2, charge 0, SMILES CC1=CC=CC(O)=C1O
- nitrite (MNXM107; chebi:16301), NO2, charge -1, SMILES O=N[O-]
- NAD(+) (MNXM8; chebi:57540), C21H26N7O14P2, charge -1, SMILES NC(=O)C1=CC=C[N+]([C@@H]2O[C@H](COP(=O)([O-])OP(=O)([O-])OC[C@H]3O[C@@H](N4C=NC5=C4N=CN=C5N)[C@H](O)[C@@H]3O)[C@@H](O)[C@H]2O)=C1
- NADH (MNXM10; chebi:57945), C21H27N7O14P2, charge -2, SMILES NC(=O)C1=CN([C@@H]2O[C@H](COP(=O)([O-])OP(=O)([O-])OC[C@H]3O[C@@H](N4C=NC5=C4N=CN=C5N)[C@H](O)[C@@H]3O)[C@@H](O)[C@H]2O)C=CC1
- 2-nitrotoluene (MNXM14303; chebi:33098), C7H7NO2, charge 0, SMILES CC1=CC=CC=C1[N+](=O)[O-]
- O2 (MNXM735438; chebi:15379), O2, charge 0, SMILES O=O

The same reaction in each source database:
- MetaCyc: 2-nitrotoluene + dioxygen + NADH => 3-methylcatechol + nitrite + NAD+
- Rhea: 2-nitrotoluene + NADH + O2 = 3-methylcatechol + nitrite + NAD(+)
- ModelSEED: NADH + O2 + H+ + 2-Nitrotoluene = NAD + Nitrite + 3-Methylcatechol

Names: nitroarene dioxygenase
EC numbers: 1.14.12.23 (nitroarene dioxygenase)
Source identifiers: MetaCyc RXN-8819, Rhea 57768, ModelSEED rxn45379
MetaNetX MNXR122499
